Okadaic Acid (part 1 of 3)
Homo sapiens, Comparative Toxicogenomics Database, MeSH D019319

Okadaic Acid results in decreased expression of mRNA:
- A1BG, A1CF, A2M, A2M-AS1, AASS, ABAT, ABCA1, ABCA2, ABCA6, ABCA8, ABCA9, ABCB11, ABCB4, ABCB7, ABCC11, ABCC6, ABCC9, ABCD2, ABCD4, ABCG5, ABCG8, ABHD14A-ACY1, ABHD14B, ABI3BP, ABLIM2, ABRACL, ABTB1, ACAA1, ACAA2, ACAA2P1, ACACB, ACAD10, ACAD11, ACADL, ACADM, ACADS, ACBD4, ACCS, ACE, ACE2, ACKR1, ACKR2, ACKR3, ACMSD, ACO2, ACOT1, ACOT12, ACOT2, ACOXL-AS1, ACP6, ACRBP, ACSF2, ACSL1, ACSL4, ACSL5, ACSL6, ACSM1, ACSM2A, ACSM2B, ACSM3, ACSM5, ACSS1, ACSS3, ACTA2, ACTMAP, ACTN2, ACVR2B-AS1, ACY1, ACY3, ACYP2, ADA2, ADAM32, ADAMTS10, ADAMTS13, ADAMTS2, ADAMTS20, ADAMTS6, ADAMTS7P1, ADAMTS7P4, ADAMTS9-AS2, ADAMTSL4, ADCY1, ADCY10, ADCY2, ADD3-AS1, ADGRA3, ADGRA3P1, ADGRB3, ADGRD1, ADGRF5, ADGRG7, ADGRL1-AS1, ADGRL3, ADH1A, ADH1B, ADH1C, ADH4, ADH5, ADH6, ADHFE1, ADORA2A-AS1, ADRA1A, ADRA1B, ADTRP, AFF2, AFG1L, AFM, AGBL2, AGBL3, AGBL5, AGFG2, AGMAT, AGMO, AGPAT3, AGRN, AGT, AGXT, AGXT2, AHI1-DT, AHRR, AHSG, AIF1, AIG1, AJM1, AK3, AK4, AK7, AK8, AKAP1-DT, AKAP6, AKR1C4, AKR1C8, AKR1D1, AKR7A3, AKR7L, ALAD, ALB, ALCAM, ALDH1B1, ALDH1L1, ALDH1L1-AS2, ALDH1L2, ALDH2, ALDH3A1, ALDH3B1, ALDH4A1, ALDH5A1, ALDH6A1, ALDH7A1, ALDH7A1P1 (PMID 38832940)
- ALDH8A1, ALDOB, ALG1L1P, ALOX12-AS1, ALOX15, ALOX5, ALPI, ALPL, ALPP, ALS2CL, ALX1, AMACR, AMBP, AMDHD1, AMIGO1, AMN, AMOT, AMOTL2, AMT, AMY2B, ANAPC16, ANG, ANGEL1, ANGPT1, ANGPTL1, ANGPTL3, ANGPTL8, ANK1, ANKAR, ANKK1, ANKRA2, ANKRD1, ANKRD2, ANKRD24, ANKRD29, ANKRD30A, ANKRD33BP1, ANKRD45, ANKRD46, ANKRD63, ANKS1B, ANKS4B, ANO1, ANPEP, ANTXR1, ANXA10, ANXA13, ANXA2R-AS1, ANXA4, ANXA8, ANXA8L1, ANXA9, AOX1, AP3S2, APBA1, APBB2, APCS, APELA, APH1B, APLF, APMAP, APOA1, APOA2, APOA4, APOA5, APOB, APOBEC3H, APOBR, APOC1, APOC2, APOC3, APOC4, APOE, APOF, APOH, APOM, APPL2, APRG1, AQP10, AQP3, AQP4, AQP4-AS1, AQP7, AQP7P2, AQP9, ARAP3, ARB2A, ARFGEF1-DT, ARG1, ARHGAP11B-DT, ARHGAP15, ARHGAP24, ARHGAP31, ARHGAP33, ARHGAP35, ARHGEF10L, ARHGEF2-AS2, ARHGEF37, ARHGEF38, ARHGEF40, ARHGEF9, ARK2C, ARL10, ARL14EP, ARL6IP6, ARMCX2, ARMH1, ARNT2, ARPC4-TTLL3, ARPIN, ARRB2, ARRDC3, ARRDC3-AS1, ARRDC4, ARSG, ARSL, ART4, ARV1, AS3MT, ASAH1-AS1, ASB13, ASB16-AS1, ASB4, ASB8, ASB9, ASCL1, ASGR1, ASGR2, ASIP, ASPA, ASPDH, ASS1, ASTN1, ATF6-DT, ATG10, ATG16L2, ATL1, ATOH8, ATP1A1-AS1, ATP1A2, ATP2B2, ATP5F1AP3, ATP5MC2, ATP6V0E2, ATP6V1B1, ATP8A2, ATP8B2, ATPAF2, ATXN10, ATXN7L1 (PMID 38832940)
- AUH, AVIL, AVPR1A, AZGP1, AZGP1P2, PPIB, B3GAT1-DT, B4GAT1, B4GAT1-DT, BAAT, BACE1-AS, BAIAP2-DT, BAIAP2L2, BANK1, BAZ1A-AS1, BAZ2B-AS1, BBOF1, BBOX1, BBS1, BBS10, BBS12, BBS2, BCAM, BCAN, BCAS3, BCHE, BCKDHA, BCKDHB, BDH1, BDH2, BDNF-AS, BEST2, BET1, BEX3, BFSP1, BHMT2, BISPR, BIVM, BKGD, BLNK, BMF, BMP3, BOD1, BOLA1, BPHL, BPTFP1, BRINP3, BTBD16, BTBD2, BTBD8, BTN3A1, BTN3A3, BTNL8, BTNL9, C10orf143, C10orf62, C10orf95-AS1, C11orf52, C11orf65, C11orf71, C11orf97, C12orf75-AS1, C12orf76, C14orf93, C15orf62, C16orf86, C16orf95, C16orf96, C17orf113, C19orf44, C1orf162, C1orf198, C1orf21, C1orf210, C1orf21-DT, C1orf226, C1orf54, C1orf56, C1QTNF3, C1QTNF7, C1R, C1RL, C1S, C2, C22orf39, C2orf72, DEMA1, C3, C3orf85, C4A, C4B, C4BPA, C4BPB, C4orf33, C4orf36, C5, C6, C7, C8A, C8B, C8G, C8orf44, C8orf44-SGK3, C8orf58, C9, CA11, CA3, CA5A, CA9, CACNB2, CADM2, CADM3, CALCOCO1, CALCR, CALHM5, CALML4, CAMKK2, CAPN12, CAPN3, CARF, CARMIL3, CASD1, CASP14, CASS4, CASTOR1, CATIP, CATIP-AS1, CATSPERE, CAV1, CBLN3, CBR4, CBS, CBX7, CBX8, CCBE1, CCDC102A, CCDC106, CCDC121, CCDC122, CCDC13, CCDC146, CCDC152, CCDC154, CCDC159, CCDC15-DT, CCDC17, CCDC170, CCDC178, CCDC180, CCDC183 (PMID 38832940)
- CCDC191, CCDC196, CCDC198, CCDC25, CCDC28A, CCDC30, CCDC38, CCDC61, CCDC7, CCL14, CCL15, CCL16, CCN1, CCN2, CCN4, CCN5, CCNB1IP1, CCND2-AS1, CCNG1, CCNL2, CCR9, CCT6B, CCT8P1, CD101-AS1, CD177, CD1D, CD200, CD207, CD27-AS1, CD302, CD33, CD4, CD72, CD81-AS1, CD99L2, CDC14B, CDC14C, CDC20-DT, CDC37L1-DT, CDC42EP3, CDC42EP5, CDH1, CDH10, CDH19, CDH23, CDH7, CDH8, CDK10, CDK18, CDK5RAP3, CDKL3, CDNF, CDO1, CDPF1, CEACAM20, CEBPA-DT, CEBPB, CEBPD, CEBPZOS, CELF6, CEMIP, CEP20, CEP57, CEP63, CEPT1, CERK, CERKL, CERT1, CES1, CES3, CES5A, CETN3, CFAP221, CFAP410, CFAP418, CFAP47, CFAP53, CFAP68, CFAP69, CFAP70, CFB, CFH, CFHR1, CFHR2, CFHR3, CFHR4, CFHR5, CFI, CGN, CHAD, CHCHD4, CHCHD6, CHD9NB, CHDH, CHI3L1, CHIA, CHN2, CHPT1, CHRD, CHRDL1, CHRNB1, CHST13, CHST9, CHURC1, CIAO2A, CIART, CIDEB, CIMIP2A, CIMIP6, CIRBP, CITED2, CKMT2-AS1, CLBA1, CLCN3P1, CLCN5, CLCNKA, CLDN14, CLDN16, CLDN19, CLDN7, CLEC10A, CLEC18C, CLEC2D, CLEC4F, CLIP3, CLK1, CLK2, CLK4, CLMN, CLN3, CLN8-AS1, CLNS1A, CLRN3, CLSTN2, CLSTN3, IFT38, CLUL1, CLYBL, CMBL, CMC4, CNGA1, CNIH3, CNKSR2, CNNM3, CNRIP1, CNTD1, CNTN1, CNTN5, CNTNAP2, CNTNAP4 (PMID 38832940)
- CNTNAP5, COA3, COA5, COA6-AS1, COBLL1, COG4, COG8, COL10A1, COL11A1, COL11A2, COL14A1, COL18A1, COL21A1, COL23A1, COL24A1, COL27A1, COL28A1, COL3A1, COL4A3, COL4A4, COL4A5, COL5A2, COL5A3, COL6A2, COL7A1, COL8A1, COLEC11, COLQ, COMMD6, COPB2-DT, COPS8-DT, COPZ2, COQ8A, COQ9, CORIN, COSMOC, COX18, COX6A2, COXFA4L2, CP, CPB2, CPEB3, CPED1, CPN1, CPN2, CPNE1, CPNE4, CPNE6, CPS1, CPT2, CPVL, CRACDL, CRADD, CRAT, CRB1, CRBN, CREB3L3, CREB3L4, CREBRF, CRIM1, CRIP3, CRISP3, CRP, CRPPA, CRTAP, CRY2, CRYAB, CRYGS, CRYL1, CRYZL1, CSAG3, CSDC2, CSGALNACT2-DT, CSMD3, CSRNP3, CSRP1-AS1, CT45A1, CT45A3, CTB-1I21.1, CTB-30L5.1, CTBS, CTC-338M12.4, CTDSP1, CTDSP2, CTDSPL, CTH, CTIF, CTNNA1-AS1, CTNNA3, CTSF, CTSK, CTSO, CTTNBP2, CUEDC2, CUL7, CUL9, CUX2, CXCL13, CXCL2, CXXC4, CXXC5, CYB5A, CYB5D2, CYB5R2, CYB5R5, CYBA, CYBRD1, CYGB, CYP17A1, CYP1A1, CYP1A2, CYP1B1-AS1, CYP21A2, CYP27A1, CYP2A13, CYP2A6, CYP2A7, CYP2B6, CYP2C19, CYP2C8, CYP2C9, CYP2D6, CYP2E1, CYP2J2, CYP2U1-AS1, CYP39A1, CYP3A4, CYP3A43, CYP3A5, CYP3A7, CYP4A11, CYP4A22, CYP4B1, CYP4F12, CYP4F2, CYP4F22, CYP4F3, CYP4V2, CYP4X1, CYP4Z1, CYP7A1, CYP8B1, CYS1, CYTL1, D2HGDH, DAAM2, DAB1, DAB2, DACH1, DACT1 (PMID 38832940)
- DAO, DAP, DAPK1, DARS1-AS1, DBH-AS1, DBP, DBT, DCAF11, DCAF8, DCC, DCDC1, DCHS1, DCHS2, DCN, DCST1-AS1, DCST2, DCT, DCXR-DT, DDI2, DDIT4, DDO, DDT, DDTL, DECR1, DECR2, DEFB132, DEGS2, DENND10, DENND11, DENND2B, DENND6B, DEPP1, DEPTOR, DGAT2, DGKB, DGLUCY, DHCR24, DHFR2, DHODH, DHRS1, DHRS12, DHRS3, DHRS4, DHRS4-AS1, DHRS4L1, DHRS4L2, DHTKD1, DHX35, DHX58, DICER1-AS1, DIO1, DIP2C, DIPK1B, DIRAS3, DIRC3, DIS3L, DISC1, DKK1, DLEC1, DLG2, DLG4, DLGAP1-AS5, DLK2, DLX1, DLX5, DMAC2L, DMGDH, DMTF1-AS1, DMTN, DNAAF11, DNAH1, DNAH11, DNAH12, DNAH5, DNAH6, DNAI4, DNAJC17, DNAJC18, DNAJC19, DNAJC27-AS1, DNAJC9-AS1, DNASE1, DNHD1, DNPEP-AS1, DNPH1, DOCK8, DOCK8-AS1, DOK1, DORIP1, DPF3, DPH1, DPH5, DPH5-DT, DPH6, DPH6-DT, DPM3, DPP7, DPT, DPYD, DPYS, DRAIC, DRAM2, DRC7, DRC8, DRD4, DRGX, DSG1, DTX1, DTX4, DUSP19, DUSP23, DUSP9, DYDC2, DYNC2H1, DYNC2LI1, DYNLRB2, EBF1, EBF4, ECHDC2, ECHDC3, ECHS1, ECI2, ECM2, EDAR, EDIL3, EDIL3-DT, EDNRA, EDNRB, EEF1A1, EEF1AKMT3, EEFSEC, EFCAB12, EFCAB6, EFEMP1, EFHC1, EFNA1, EGFL8, EGFLAM, EHHADH, EIF1B-AS1, EIF2AK3-AS1, EIF2D, EIF2S3B, EIF3F, EIF4A2, EIF4B, EIF4BP3, EIF4EBP2, ELOA-AS1, ELP2 (PMID 38832940)
- EMC2, EML2, EMP2, EMSY-DT, EMX1, ENAM, ENKD1, ENKUR, ENO4, ENPP6, ENPP7, ENTPD1, ENTPD3-AS1, ENTPD5, ENTPD8, EPCIP-AS1, EPHA1-AS1, EPHA3, EPHA5-AS1, EPHA6, EPHA7, EPHX2, EPM2A-DT, EPS8L2, EPYC, ERAS, ERBB2, ERBB3, ERBB4, ERCC2, ERCC6L2-AS1, ERICH2, ERICH3, ERICH4, ERMAP, ERMARD, ERP27, ESD, ESRP2, ESRRG, ETAA1, ETFB, ETFBKMT, ETFDH, ETFRF1, ETNK2, EVA1A, EVI2A, EVL, EVPLL, EXD3, EXOC3L1, EXOC3L4, EXOC4, EXTL3-AS1, EYA4, EYS, EZH1, F10, F11, F12, F13A1, F13B, F2, F2R, F7, F8, F9, FAAH, FAAH2, FABP1, FABP4, FADS6, FAH, FAM111A-DT, FAM120C, FAM13C, FAM149B1, FAM151A, FAM151B-DT, FAM153A, FAM153CP, FAM156A, FAM174B, FAM180A, FAM186B, FAM193B, FAM193B-DT, ZBED8, FAM20A, MIMS2, FAM221A, FAM227B, FAM228B, FAM229A, FAM229B, FAM241B, FAM47E, FAM66B, FAM86B1, FAM86B2-DT, FAM86B3P, FAM88B, FAM88C, FAM88E, FAM99A, FAM9B, FAN1, FANK1, FAR1, FARS2-AS1, FAT3, FAT4, FAXDC2, FBLN1, FBLN7, FBP1, FBXL16, FBXL17, FBXL4, FBXL8, FBXO15, FBXO17, FBXO24, FBXO32, FBXO36, FBXO4, FBXO41, FBXO43, FBXW11P1, FBXW4, FBXW8, FCER1A, FCGBP, FCGR2A, FCGRT, FCN2, FCSK, FETUB, FGA, FGB, FGD5, FGF10, FGF12, FGF14-AS2, FGF17, FGF21, FGF7, FGFR2, FGG (PMID 38832940)
- FGGY, FGL1, FHIT, FIBCD1, FITM1, FKBP5, FKBP7, FLRT2-AS1, FLRT3, FLVCR1-DT, FMC1, FMNL1-AS1, FMO1, FMO2, FMO3, FMO4, FMO5, FMOD, FN1, FN3K, FOXD2-AS1, FOXD4L1, FOXD4L5, FOXH1, FOXN1, FOXN4, FOXP1-DT, FOXP2, FPGT-TNNI3K, FREM1, FREM2, FRG1-DT, FRMPD2, FRMPD4, FRRS1, FSBP, FSTL1, FSTL5, FTCDNL1, FTO, FUOM, FUT6, FXYD2, FXYD3, FYB2, FYCO1, FYN, FZD2, FZD4-DT, G0S2, G6PC1, GAA, GABPB1-IT1, GABRA3, GABRB3, GALK1, GALM, GALNT13, GALNT15, GALNT7-DT, GALNTL6, GALT, GAMT, GANC, GARNL3, GAS1, GAS1RR, GAS2, GAS5, GAS6, GAS6-DT, GASK1A, GASK1B, GASK1B-AS1, GATA3, GATA6-AS1, GATM, GBA3, GBP7, GC, GCGR, GCHFR, GCKR, GCNA, GDF7, GFI1B, GFRA1, GGT5, GGT7, GHR, GHRHR, GIMAP1, GIMAP2, GIMAP5, GIN1, GIPC2, GJA1, GJB1, GJC3, GLI1, GLIDR, GLIPR1L2, GLOD5, GLRA3, GLRX, GLS2, GLT8D1, GLTPD2, GLYAT, GLYATL1, GLYATL1-AS1, GLYCTK, GMDS-DT, GMPR, GMPR2, GNG12-AS1, GNMT, GNPTG, GOLGA4-AS1, GOLGA8EP, GOLGA8M, GOLGA8N, GOLGA8O, GOLGA8R, GOLT1A, GOT1-DT, GPAA1P2, GPALPP1, GPAM, GPD1, GPM6A, GPM6B, GPNMB, GPR12, GPR135, GPR141, GPR146, GPR153, GPR179, GPR88, GPRASP1, GPRASP2, GPRC5C, GPRC5D-AS1, GPT, GPT2, GPX3, GPX8, GRAMD1C, GRAMD2B (PMID 38832940)
- GRAP, GRB14, GREB1, GREM2, GRHL3, GRHPR, GRIA2, GRID1, GRID2, GRIK2, GRM3, GRTP1, GSAP, GSDMB, GSS, GSTA2, GSTK1, GSTM1, GSTM2, GSTM4, GSTO1, GSTO2, GSTZ1, GTF2A1-AS1, GTF2IRD2, GTF2IRD2B, GTF3C3, GUCA1B, GUCD1, GUCY1A1, GUCY2D, GYG2, GYPC, GYPE, GYS2, H1-2, H19, H2AC11, H2AC13, H2AC8, H2BC12, H2BC19P, H2BC20P, H2BC21, H2BC4, H2BC5, H2BC6, H3C10, H3C6, H4C11, H4C14, H4C15, H4C5, H4C9, H6PD, HAAO, HABP2, HADH, HAGH, HAL, HAO1, HAO2, HAPLN4, HAUS4, HBE1, HCN3, HDAC10, HDAC6, HDDC3, HDHD2, HDHD3, HDHD5-AS1, HEATR6-DT, HEBP1, HEIH, HEPACAM, HESX1, HEXD, HEXIM2, HEXIM2-AS2, HFE, HGD, HGFAC, HHATL, HHIPL1, HIBADH, HIBCH, HID1, HINT2, HISLA, HJV, HLF, HLMR1, HLX-AS1, HMG20A, HMGCL, HMGCLL1, HMGCS2, HNF1A, HNF1A-AS1, HNF4A, HNF4A-AS1, HNMT, HOGA1, HOOK2, HORMAD2, HORMAD2-AS1, HOXA3, HOXC6, HOXC-AS1, HOXD11, HOXD12, HOXD13, HP, HPD, HPN, HPR, HPS1, HPS4, HPX, HRCT1, HRG, HS1BP3, HS3ST5, HSBP1L1, HSD11B1, HSD11B1L, HSD17B11, HSD17B13, HSD17B2, HSD17B3, HSD17B4, HSD17B6, HSD17B7, HSD17B8, HSD3B1, HSD3B2, HSF4, HSFX1, HTD2, HTR1D, HTR1F, HTR2A, HTR2C, HTR3B, HTRA1, IAH1, ICA1, ICAM4, ICE2 (PMID 38832940)
- ID2, ID2-AS1, IDH1, IDH1-AS1, IDNK, IDO2, IDUA, IFI27L2, IFIT1, IFT140, IFT70B, IFT80, IGBP1, IGF2BP1, IGFBP1, IGFBP2, IGFBP5, IGFL2-AS1, IGHV3-74, IGIP, IGSF1, IGSF23, IKZF2, IL10RB, IL11RA, IL16, IL1R2, IL20RB, IL21-AS1, IL22RA1, IL27, IL6R, ILF3-DT, ILRUN-AS1, IMMP2L, IMPACT, IMPG2, ING4, INHA, INHBC, INHBE, INMT, INO80B, INPP4B, INPP5B, INPP5D, INSIG1, INSIG1-DT, INSR, INTS6-AS1, INTU, IP6K2, IP6K3, IQCH-AS1, IQCN, IQGAP2, IRAG1, IRAG2, IRAK1BP1, IRF2, IRF6, IRS1, ISCU, ISL1-DT, ISYNA1, ITGA1, ITGA10, ITGA2B, ITGA8, ITGA9-AS1, ITGAL, ITGB2, ITGB2-AS1, ITGB4, ITGB6, ITIH1, ITIH2, ITIH3, ITIH4, ITM2A, ITPR1-DT, ITPRID1, IVD, IYD, JAKMIP2-AS1, JAM2, JAZF1, JMJD7-PLA2G4B, JPH2, JPX, JRK, JTB-DT, KANK1, KANSL1-AS1, KARS1P2, KAT14, KAT2B, KATNAL2, KAZN, KBTBD3, KBTBD6-DT, KC6, KCNAB2, KCNB1, KCND2, KCND3, KCNE3, KCNH7, KCNH8, KCNIP2, KCNIP2-AS1, KCNJ15, KCNJ16, KCNJ2-AS1, KCNJ3, KCNJ8, KCNK5, KCNMA1, KCNMB2, KCNN1, KCNT2, KCTD16, KCTD18, KCTD3, KDR, KDSR-DT, KEL, KHK, KIAA0319L, KIAA0825, KIAA1143, KIAA2012, KICS2, KIF12, KIF17, KIFC2, KIRREL1, KL, KLC4, KLF15, KLF17P2, KLF7, KLF9, KLHDC1, KLHDC2, KLHDC9, KLHL1, KLHL13, KLHL24, KLHL3 (PMID 38832940)
- KLHL30, KLHL31, KLHL36, KLKB1, KLLN, KLRC2, KLRD1, KLRG1, KLRK1, KMO, KNG1, KREMEN1, KRT4, KRT5, KRTCAP3, KTN1-AS1, KYAT1, KYAT3, L3MBTL1, L3MBTL3, LACTB2, LAMA2, LAMB2, LAMB4, LASP1NB, LAT, LBHD1, LBP, LBX2-AS1, LCDR, LCIIAR, LCN12, LCP1, LDAH, LDB2, LDHD, LDLRAD4, LDLRAD4-AS1, LEAP2, LEKR1, LEPR, LEPROT, LETMD1, LGALS2, LGALS8-AS1, LGI4, LGSN, LHPP, LHX1-DT, LHX8, LIAS, LIFR-AS1, LIMS2, LINC00174, LINC00222, LINC00240, LINC00261, LINC00294, LINC00324, LINC00339, LINC00348, LINC00365, LINC00398, LINC00467, LINC00504, LINC00543, LINC00578, LINC00648, LINC00649, LINC00652, LINC00659, LINC00705, LINC00842, LINC00847, LINC00853, LINC00870, LINC00871, LINC00880, LINC00886, LINC00896, LINC00921, LINC00926, LINC00967, LINC00987, LINC01003, LINC01011, LINC01028, LINC01029, LINC01036, LINC01091, LINC01093, LINC01099, LINC01114, LINC01124, LINC01126, LINC01139, LINC01144, LINC01152, LINC01159, LINC01192, LINC01235, LINC01238, LINC01239, LINC01249, LINC01252, LINC01257, LINC01260, LINC01285, LINC01359, LINC01361, LINC01370, LINC01376, LINC01410, LINC01443, LINC01477, LINC01504, LINC01508, LINC01524, LINC01538, LINC01550, LINC01554, LINC01558, LINC01569, LINC01572, LINC01630, LINC01687, LINC01697, LINC01702, LINC01703, LINC01750, LINC01772, LINC01787, LINC01801, LINC01806, LINC01807, LINC01818, LINC01833, LINC01852, LINC01876, LINC01885, LINC01894, LINC01942, LINC01963, LINC02021, LINC02035, LINC02037, LINC02055, LINC02076, LINC02125, LINC02141 (PMID 38832940)
- LINC02175, LINC02177, LINC02210, LINC02223, LINC02241, LINC02256, LINC02257, LINC02263, LINC02268, LINC02269, LINC02293, LINC02303, LINC02348, LINC02352, LINC02363, LINC02382, LINC02404, LINC02405, LINC02434, LINC02475, LINC02476, LINC02482, LINC02499, LINC02511, LINC02518, LINC02523, LINC02532, LINC02535, LINC02552, LINC02606, LINC02609, LINC02615, LINC02648, LINC02649, LINC02716, LINC02754, LINC02884, LINC02941, LINC02981, LINC02982, LINC02983, LINC02994, LINC02997, LINC03007, LINC03011, LINC03017, LINC03021, LINC03052, LINC03064, LINGO2, LINGO4, LIPC, LIPG, LIPJ, LMBRD1, LMBRD2, LMLN, LMNTD2, LNCOC1, LNCTAM34A, LNP1, LOX, LPIN2, LPIN3, LRFN5, LRG1, LRIG2-DT, LRIG3, LRMDA, LRP1, LRP1B, LRP2, LRP5, LRRC17, LRRC2, LRRC24, LRRC2-AS1, LRRC3, LRRC31, LRRC39, LRRC75B, LRRC8C, LRRIQ3, LRRK2, LRRTM4, LST1, LTBP2, LTBP4, LUARIS, LUM, LURAP1, LY6D, LYRM9, LZTFL1, LZTS2, MAB21L4, MACC1, MACROD1, MACROD2, MADCAM1, MAEL, MAF, MAGEA2, MAGEC2, MAGEC3, MAGI2, MAGI2-AS3, MAGOH-DT, MALRD1, MALT1-AS1, MAML3, MAN1B1-DT, MAN2C1, MANEA-DT, MAOA, MAOB, MAP10, MAP1B, MAP2K6, MAP3K12, MAP6D1, MAP7D2, MAPK10, MAPK3, MAPRE3, MARCHF1, MARCHF11, MARCHF6-DT, MARCHF9, MASP1, MASP2, MAST1, MAT1A, MAT2B, MB, MBLAC2, MBNL1-AS1, MBNL3, MCCC1, MCEE, MCF2, MCF2L, MDH1B, ME3, MED11, MED28, MED30, MEGF6, MEGF8, MEGF9 (PMID 38832940)
- MEI4, MELTF-AS1, MEP1A, MEP1B, METTL25B, METTL27, MFSD2A, MGAM2, MGMT, MGP, MGST2, MHENCR, MIA2, MIA2-AS1, MICU3, MINCR, MINDY1, MIR100HG, MIR1915HG, MIR193BHG, MIR210HG, MIR34BHG, MIR4500HG, MIR5689HG, MIR924HG, MIR99AHG, MITF, MKS1, MKX, MLLT6, MLX, MLXIPL, MLYCD, MMACHC, MME, MMP2, MMP28, MMUT, MOCS1, MOCS2-DT, MOGAT1, MOGAT2, MOGAT3, MOV10L1, MPDU1-AS1, MPDZ, MPI, MPPE1, MPPED2, MPST, MR1, MRAP2, MRC1, MRC2, MREG, MRNIP-DT, MRO, MROCKI, MROH2A, MROH8, MRPL34, MRPL46, MRPS14, MRPS18B, MRPS27, MS4A10, MS4A13, MSANTD2-AS1, MSC-AS1, MSH5, MSI2, MSMO1, MSR1, MSRB2, MST1, MSTN, MT1E, MT1F, MT1X, MTA3, MTARC2, MTERF4, MTFMT, MTFR1L, MTHFD2L, MTHFS, MTMR11, MTMR4, MTR, MTSS1, MTTP, MTUS1, MUC20, MUC3A, MUC5B, MUCL3, MUTYH, MVB12B, MVP-DT, MXI1, MYBPC1, MYBPH, MYCL, MYH14, MYH4, MYL12A, MYL5, MYL6B, MYLK, MYLK4, MYO16, MYO1F, MYO3B, MYO7A, MYO7B, MYOF, MYOM1, MYOM2, MYOT, MYRIP, MYT1L, MZF1-AS1, N4BP2L1, NAA11, NAALAD2, NABP1, NADSYN1, NAGLU, NALCN, NALF1, NALT1, NAMPT, NAMPTP1, NAPSA, NAT16, NAT2, NBR1, NBR2, NCAM2, NCAPD2P1, NCKAP5, NCKIPSD, NCOA2, NDN, NDRG2, NDRG3, NDST1, NDST4, NDUFB5, NDUFV3 (PMID 38832940)
- NEAT1, NEB, NECAB1, NECAB2, NEGR1, NEIL1, NEMP2-DT, NEU4, NEURL1, NEURL1B, NEURL2, NEUROG3, NFASC, NFE2, NFE2L1, NFYB, NGEF, NHERF2, NHERF4, NHLRC3, NHSL1, NICN1, NIFK-AS1, NINJ2-AS1, NINL, NIPSNAP1, NIPSNAP2, NIPSNAP3A, NIPSNAP3B, NISCH, NIT1, NKAIN2, NKAIN3, NKILA, NKX2-1, NLGN1, NLGN4X, NLRP1, NLRP14, NME3, NME9, NMNAT1, NMNAT3, NMRAL1, NMRK1, NNMT, NNT, NOA1, NOB1, NOP53, NOTCH2NLC, NOTUM, NOXA1, NPAS3, NPC2, NPHP3-ACAD11, NPM2, NPNT, NPR1, NPR2, NPR3, NPSR1-AS1, NPY4R, NQO2-AS1, NR0B2, NR1D1, NR1D2, NR1H3, NR1H4, NR1I2, NR1I3, NR2F1, NR2F1-AS1, NR2F2-AS1, NR5A2, NRBP2, NRG4, NRL, NRN1, NRSN2, NRSN2-AS1, NRTN, NSUN5P1, NSUN6, NT5DC1, NT5DC2, NT5M, NTHL1, NTN5, NTNG2, NTPCR, NUBPL, NUCKS1, NUDT12, NUDT13, NUDT16, NUDT16-DT, NUDT18, NUDT2, NUDT6, NUDT7, NUGGC, NUP210, NUP50-DT, NUPR1, NWD1, NXF3, NYNRIN, OARD1, OBSL1, OCA2, ODAD3, ODAM, OGDHL, OGFR-AS1, OGT, OIP5-AS1, OLFML2A, OLFML3, OLMALINC, OMA1, OMD, ONECUT1, OPRPN, OR10J6P, OR51B4, OR51E1, OR51E2, OR5H6, OR7A5, OR7C1, OR7E125P, OR9K1P, ORAI3, ORM1, ORM2, ORMDL3, OSBPL1A, OSBPL5, OSBPL7, OSCAR, OSER1-DT, OSGEPL1, OSGIN1, OTC, OTULIN-DT, OVCH2, OXA1L, OXA1L-DT, OXER1 (PMID 38832940)
- P2RX3, P2RX6, P3H2-AS1, PAAF1, PABPC4L, PABPC5, PACRG, PACSIN1, PAFAH2, PAH, PAIP2B, PAK3, PALM, PALM3, PALMD, PANK1, PANTR1, PAPLN, PAPSS2, PAQR6, PARD3B, PARLP2, PARTICL, PATE2, PATL2, PATZ1, PAXIP1-DT, PBLD, PBX1, PBXIP1, PCAT1, PCAT6, PCCA, PCCB, PCDH10-DT, PCDH15, PCDH18, PCDH19, PCDH20, PCDHA13, PCDHA3, PCDHGA2, PCDHGA5, PCDHGA6, PCDHGA7, PCDHGB3, PCDHGB5, PCED1A, PCGF3-AS1, PCIF1, PCK1, PCK2, PCMTD1, PCMTD2, PCOLCE, PCOLCE-AS1, PCSK4, PCSK6, PCSK9, PCYOX1L, PCYT2, PDE11A, PDE1A, PDE4DIP, PDE6A, PDE6G, PDE8B, PDGFA-DT, PDGFRB, PDGFRL, PDHB, PDIA5, PDIK1L, PDK2, PDK3, PDK4, PDLIM1P4, PDLIM2, PDPN, PDXP-DT, PDZD2, PDZK1, PDZK1IP1, PEBP1, PECR, PEMT, PEPD, PER3, PERM1, PEX1, PEX11B, PEX11G, PEX19, PEX39, PEX5L, PEX6, PFKFB1, PGAP2, PGAP3, PGAP4, PGBD4, PGC, PGLYRP2, PGM1, PGM5, PHACTR3, PHC3, PHETA2, PHF10, PHF7, PHKB, PHYHD1, PHYHIPL, PHYKPL, PI4K2B, PIAS1, PICART1, PIDD1, PIERCE1, PIEZO2, PIGF, PIGS, PIGV, PIGZ, PIK3AP1, PIK3C2G, PIK3CG, PIK3IP1, PIK3R2, PIP5KL1, PIPOX, PIWIL2, PIWIL4, PJVK, PKD1L2, PKD1L3, PKD2, PKHD1, PKHD1L1, PKIG, PKLR, PLA2G12B, PLA2G1B, PLA2G2A, PLA2G4B, PLA2G6, PLAC8, PLAG1, PLCE1-AS1, PLCH1 (PMID 38832940)
- PLCL2, PLEKHA2, PLEKHF1, PLG, PLGLB1, PLGLB2, PLIN1, PLIN5, PLN, PLPP3, PLS3-AS1, PLSCR4, PLVAP, PLXDC2, PLXNB1, PNISR, PNPLA4, PNPLA7, PNPO, PODNL1, POGLUT3, POLI, POLL, POLM, POLR1HASP, POLR2M, POLR3GL, PON1, PON3, POSTN, POU3F3, POU6F2, POU6F2-AS1, PPARA, PPARGC1A, PPARGC1B, PPDPFL, PPFIBP2, PPL, PPP1CB-DT, PPP1R12A-AS1, PPP1R13L, PPP1R14D, PPP1R16A, PPP1R16B, PPP1R1A, PPP1R26, PPP1R3B, PPP1R3C, PPP1R3E, PPP2R1B, PPP3CA-DT, PPP6R2, PPT2-EGFL8, PRAF2, PRANCR, PRAP1, PRDM5, PRDM6, PRDM6-AS1, PRG4, PRH1-PRR4, PRICKLE1, PRICKLE4, PRIMPOL, PRKAB2, PRKAG2, PRKAR2B, PRKG1, PRKG2, PRKN, PRLR, PROB1, PROC, PRODH, PRODH2, PROS1, PROX1, PROX1-AS1, PROZ, PRR15L, PRR16, PRRT1, PRRT2, PRSS2, PRSS27, PRSS36, PRSS53, PRXL2A, PSCA, PSD, PSD2, PSG1, PSG5, PSG8-AS1, PSKH1, PSMG3-AS1, PTCD2, PTCH1, PTCHD4, PTGER4P2-CDK2AP2P2, PTGES2-DT, PTGFR, PTGR1, PTGR2, PTGR3, PTH1R, PTK2B, PTP4A3, PTPRCAP, PTPRG, PTPRM, PTPRQ, PTPRU, PTPRZ1, PUS10, PWWP3A, PWWP3B, PXMP2, PXMP4, PYGL, PYHIN1, PYROXD2, QPCT, QPRT, QTRT1, R3HDM2, R3HDML-AS1, RAB17, RAB17-DT, RAB20, RAB26, RAB28, RAB29, RAB31, RAB37, RAB3D, RAB40B, RAB4A, RAB4B, RAB6C, RABEPK, RABGAP1L-DT, RABL2A, RAC3, RAD21-AS1, RAD51AP2, RAD51-AS1, RAD52, RAET1E-AS1 (PMID 38832940)
- RANBP10, RANBP3L, RAP2C-AS1, RAPGEF4, RAPSN, RARRES2, RASA4, RASA4B, RASGRP3, RASL10B, RASSF4, RASSF9, RB1-DT, RBFADN, RBFOX2, RBKS, RBL2, RBM20, RBM26-AS1, RBM43, RBM46, RBMS3, RBMS3-AS3, RBP4, RBP5, RBPMS-AS1, RCN3, RDH16, RDH5, RECK, RECQL5, REEP6, RELA-DT, REM2, RENO1, REPS1, REPS2, RETREG1, RFTN2, RFX3-DT, RFXAP, RGL3, RGMA, RGN, RGS5, RGS7, RGS7BP, RHBDL1, RHBG, RHCE, RHOBTB1, RHOBTB3, RHOF, RHOT1, RHOU, RHOXF1-AS1, RIDA, RIMOC1, RIMS2, RIN2, RINL, RIPOR2, RIPOR3, RMDN1, RMST, RNASE4, RNF130, RNF145, RNF146, RNF152, RNF170, RNF180, RNF217, RNF217-AS1, RNF228, RNF32, RNF39, RNF43, RNFT1-DT, RNPC3, ROBO2, ROR2, RORC, ROS1, RPL10P9, RPL12P25, RPL18P13, RPL23AP49, RPL23AP5, RPL32P29, RPL41P2, RPL7AP34, RPP25L, RPS17P16, RPS18P5, RPS2P40, RPS4XP16, RPS6KA2, RPUSD4, RRAGB, RSPH1, RSPH3, RSPO1, RSPO3, RTL9, RTN1, RTP3, RUNDC3B, RUNX1T1, RUNX2, RUSF1, RWDD2B, RWDD3, RWDD3-DT, RXFP1, RXRA, SAA2, SAA2-SAA4, SAA4, SAGE1, SAMD12, SAMD13, SAP30-DT, SAP30L, SARDH, SAT2, SATB1, SATB2-AS1, SAXO4, SBF2, SBNO1-AS1, SCAPER, SCARF1, SCARF2, SCGN, SCIMP, SCMH1, SCML4, SCN1B, SCN2A, SCN7A, SCNN1B, SCNN1D, SCNN1G, SCOC-AS1, SCP2, SCRN2, SCRN3, SCTR-AS1, SDCBP2-AS1 (PMID 38832940)
- SDCCAG8, SDHAF4, SDHD, SDK1, SDS, SEC16B, SEC24AP1, SEC31B, SELENBP1, SELENOO, SELENOP, SEMA3A, SEMA3D, SEMA3E, SEMA4C, SEMA4G, SEMA5B, SEPHS2, SEPSECS, SEPTIN1, SEPTIN4, SEPTIN4-AS1, SEPTIN7-DT, SERGEF, SERPINA1, SERPINA10, SERPINA11, SERPINA3, SERPINA4, SERPINA5, SERPINA6, SERPINA7, SERPINC1, SERPINF1, SERPINF2, SERPING1, SESN1, SETBP1-DT, SETD9, SEZ6, SFRP2, SFT2D3, SFTPB, SFTPD, SFXN3, SFXN5, SGCE, SGCZ, SGSH, SGSM2, SH2B1, SH2D6, SH3BGR, SH3BGRL, SH3BP2, MNMIP1, SH3PXD2A, SH3RF2, SHBG, SHD, SHFL, SHISA9, SHLD2P1, SHMT1, SHMT2, SIAE, SIK2, SIM1, SIRT3, SIRT4, SIRT5, SKAP1, SKIDA1, SLC10A1, SLC10A5, SLC11A1, SLC12A2-DT, SLC13A2, SLC13A3, SLC14A1, SLC15A1, SLC16A11, SLC16A4, SLC17A1, SLC17A3, SLC17A4, SLC17A9, SLC1A1, SLC1A2, SLC22A1, SLC22A10, SLC22A25, SLC22A7, SLC22A9, SLC23A1, SLC24A1, SLC24A2, SLC25A10, SLC25A12, SLC25A18, SLC25A20, SLC25A21-AS1, SLC25A23, SLC25A27, SLC25A34, SLC25A42, SLC26A1, SLC26A3, SLC26A6, SLC26A9, SLC27A1, SLC27A2, SLC27A3, SLC27A5, SLC28A1, SLC28A2, SLC28A2-AS1, SLC2A10, SLC2A11, SLC2A12, SLC2A14, SLC2A2, SLC2A4, SLC2A5, SLC2A9, SLC30A10, SLC33A2, SLC34A1, SLC35A1, SLC35D1, SLC35D2-HSD17B3, SLC35E2B, SLC37A4, SLC38A11, SLC38A3, SLC38A4, SLC38A4-AS1, SLC39A11, SLC39A14, SLC39A5, SLC3A1, SLC40A1, SLC41A3, SLC43A1, SLC44A5, SLC46A1, SLC47A1, SLC47A2, SLC51A, SLC5A12 (PMID 38832940)
- SLC5A2, SLC5A9, SLC60A1, SLC66A2, SLC67A1, SLC68A1, SLC6A1, SLC6A13, SLC6A15, SLC6A16, SLC6A20, SLC6A4, SLC7A2, SLC7A7, SLC7A9, SLC8A1, SLC9A9, SLC9B2, SLFN14, SLFNL1, SLIT3, SLITRK3, SLITRK5, SLITRK6, SMAD5-AS1, SMAP2, SMARCA1, SMARCC2, SMCO3, SMG1P7, SMIM1, SMIM14, SMIM14-DT, SMIM19, SMIM24, SMIM2-AS1, SMIM3, SMLR1, SMO, SMPD3, SMPDL3A, SMPX, SMYD3, SNHG19, SNHG22, SNHG29, SNHG32, SNHG8, SNORC, SNTB1, SNTG2-AS1, SNTN, SNX1, SOCS2-AS1, SOD2-OT1, SORBS2, SORBS3, SORCS2, SORD, SORL1, SORT1, SOST, SOWAHA, SOX5, SOX6, SP2-DT, SP8, SPACA9, SPAG16, SPARC, SPARCL1, SPATA1, SPATA18, SPATA20, SPATA25, SPATA31H1, SPDYE18, SPEF2, SPG11, SPINT3, SPOCK3, SPON1, SPOUT1, SPP2, SPRN, SPTLC3, SRD5A2, SREBF1, SRGAP3, SRI, SRP14-DT, SRSF5, SSPOP, SSTR5, SSTR5-AS1, ST14, ST18, ST20-MTHFS, ST3GAL3, ST3GAL6, ST6GAL1, ST6GALNAC5, ST6GALNAC6, ST7-AS1, ST7-OT4, STAC2, STAC3, STAM-DT, STAP2, STARD10, STAT2, STAT6, STBD1, STC2, STEAP3, STK16, STK31, STK36, STK4-DT, STKLD1, STMN3, STPG2, STPG3-AS1, STRADB, STRCP1, STX16, STX17, STX18-AS1, STXBP5-AS1, STXBP5L, SUCLG2, SUCNR1, SUGCT, SUGT1-DT, SULF1, SULF2, SULT1A1, SULT1B1, SULT1C2, SULT1E1, SULT2A1, SUMF2, SUN2, SUSD2, SUSD3, SV2B, SYDE1, SYF2, SYNDIG1, SYNGR1 (PMID 38832940)
- SYNPO, SYT1, SYT15B, SYT16, SYT17, SYT8, SYT9-AS1, SYTL1, SYTL5, TAB1, TAF1A-AS1, TAFA2, TAFAZZIN, TAGAP-AS1, TAPT1-AS1, TAS1R1, TAS2R4, TAT, TBC1D17, TBC1D2, TBC1D2B, TBC1D5, TBCEL, TBCK, TBKBP1, TBX10, TBX19, TBX5, TBX5-AS1, TBX6, TCAF2, TCEA2, TCEA3, TCEAL4, TCEAL8, TCTN1, TDO2, TECRL, TEF, TENM2, TENM2-AS1, TEX22, TF, TFAP2E, TFAP4, TFB1M, TFDP2, TFEB, TFF3, TFIP11-DT, TFR2, TG, THBS1, THBS3, THBS4-AS1, THG1L, THNSL1, THNSL2, THRA, THRB, THRSP, THYN1, TIMM9, TJP3, TKFC, TLCD4, TLCD5, TLE2, TLE5, TLE6, TLN2, TLR1, TLR9, TLX1, TM4SF19-AS1, TM4SF1-AS1, TM4SF4, TM4SF5, TM6SF2, TMCC1-DT, TMCO6, TMEM100, TMEM106B, TMEM116, TMEM120A, TMEM123-DT, TMEM128, TMEM129, TMEM134, TMEM139, TMEM143, TMEM150B, TMEM150C, TMEM161A, TMEM170B, TMEM175, TMEM176A, TMEM176B, TMEM178A, TMEM187, TMEM192, TMEM202-AS1, TMEM218, TMEM219, TMEM220, TMEM220-AS1, TMEM225B, TMEM240, TMEM243, TMEM25, TMEM253, TMEM256, TMEM26, TMEM260, TMEM263-DT, TMEM266, TMEM273, CDC50B, TMEM35B, TMEM37, TMEM42, TMEM45A, TMEM61, TMEM67, TMEM80, TMEM82, TMEM86B, TMEM8B, TMEM9, TMEM91, TMEM92, TMEM94, TMEM97, TMEM9B-AS1, TMLHE-AS1, TMPO-AS1, TMPRSS15, TMPRSS3, TMPRSS6, TMT1A, TIPE1, TNFRSF10C, TNFRSF11B, TNFRSF13C, TNFRSF14, TNFSF10, TNFSF13, TNFSF14, TNFSF4, TNKS2-DT (PMID 38832940)
- TNNT2, TNRC6A, TNS2, TNS2-AS1, TNS3, TOB1-AS1, TOGARAM2, TOLLIP-DT, TOM1L1, TP53I13, TP53TG1, TPCN1, TPM2, TPO, TPPP2, TPRG1, TRABD2B, TRAF3IP3, TRAM2-AS1, TRAPPC13, TRAPPC6A, TRAPPC9, TRDN, TREH, TRG-AS1, TRIM13, TRIM14, TRIM4, TRIM46, TRIM59-IFT80, TRIM61, TRIM63, TRIM66, TRIM71, TRIM73, TRIM74, TRIP10, TRIQK, TRMT1L, TRMT9B, TRPC3, TRPC4, TRPM3, TRPM4, TRPT1, TSC22D3, TSKU, TSKU-AS1, TSNAXIP1, TSPAN7, TSPOAP1, TSPOAP1-AS1, TSSK3, TSSK6, TST, TSTD1, TSTD3P, TTBK1, TTC12, TTC23L-AS1, TTC36, TTC38, TTC8, TTLL1, TTLL3, TTPA, TTR, TUBAP13, TUBG2, TXNIP, TXNRD3, TYRP1, UBA7, UBAC2-AS1, UBOX5, UBXN6, UCN, UFL1, UGDH-AS1, UGT1A1, UGT1A10, UGT1A3, UGT1A4, UGT1A7, UGT1A9, UGT2A3, UGT2B10, UGT2B15, UGT2B17, UGT2B4, UGT2B7, UGT3A1, UNC119B, UNC5A, UNC5C, UNC5CL, UNG, UPB1, UPK3B, UPK3BL1, UPK3BL2, UPP2, UQCRB, USH2A, USP27X, USP27X-DT, USP2-AS1, USP30, USP34-DT, USP38-DT, USP40, USP46-DT, USP49, UTP14C, VAMP2, VASH1-AS1, VASH2, VAV3, VEGFB, VEPH1, VMAC, VPS37D, VPS39, VSNL1, VSTM2L, VTN, VWCE, VWDE, VXN, WAPL-DT, WARS2-AS1, WAS, WASHC2EP, WASHC3, WASL-DT, WDFY3-AS2, WDR19, WDR27, WDR31, WDR35-DT, WDR5B, WDR5B-DT, WDR72, WDR97, WDSUB1, WEE2-AS1, WNK3, WNT5A, WNT5B, WWC2-AS2 (PMID 38832940)
- WWOX, WWP1-AS1, XAF1, XG, XKR3, XKR5, XPC, XPNPEP2, YPEL3, YY2, ZBED3, ZBED3-AS1, ZBED5-AS1, ZBED6, ZBTB16, ZBTB20-AS4, ZBTB25, ZBTB26, ZBTB47, ZBTB7C, ZC3H12D, ZC3H13, ZC3H3, ZC3H6, ZCCHC14-DT, ZCCHC7, ZCCHC9, ZCWPW2, ZDBF2, ZDHHC12-DT, ZFAND1, ZFAND2A-DT, ZFP14, ZFP2, ZFP62, ZFP90, ZGLP1, ZHX2, ZHX3, ZIC1, ZIC4, ZKSCAN1, ZKSCAN4, ZMAT1, ZMAT3, ZMIZ1-AS1, ZMYM3, ZMYND12, ZMYND15, ZNF112, ZNF133, ZNF143-AS1, ZNF169, ZNF189, ZNF19, ZNF197, ZNF213-AS1, ZNF214, ZNF219, ZNF224, ZNF23, ZNF230-DT, ZNF236-DT, ZNF248, ZNF254, ZNF277, ZNF32, NOAZFP, ZNF337-AS1, ZNF33A, ZNF33B, ZNF345, ZNF358, ZNF362, ZNF383, ZNF385C, ZNF395, ZNF396, ZNF423, ZNF425, ZNF429, ZNF436-AS1, ZNF444, ZNF449, ZNF460-AS1, ZNF467, ZNF497, ZNF510, ZNF512B, ZNF521, ZNF524, ZNF540, ZNF554, ZNF567-DT, ZNF572, ZNF580, ZNF594-DT, ZNF596, ZNF599, ZNF606, ZNF607, ZNF608, ZNF619, ZNF624, ZNF626, ZNF629, ZNF648, ZNF658, ZNF662, ZNF687-AS1, ZNF688, ZNF691, ZNF692, ZNF704, ZNF710-AS1, ZNF717, ZNF736, ZNF771, ZNF778-DT, ZNF790, ZNF792, ZNF821, ZNF83, ZNF837, ZNF843, ZNF862, ZNF883, ZNF91, ZNNT1, ZRANB2-DT, ZSCAN31 (PMID 38832940)
- DNAJC4, EP300, FDFT1, FDPS, GSTA1, H1-4, H2AC6, H4C3, HMGCR, MVD, SC5D, SEC63, SREBF2, STARD4, VCP (PMID 28939011)
- ABCC3, BAD, CASP8, SLCO1A2, SLCO1B1, SLCO2B1, TP53 (PMID 31926150)
- ANAPC13, CALM2, MLLT11, TAX1BP1, UQCC2 (PMID 23561263)
- CAT, GPX1, SOD1, SOD2 (PMID 35577138)
- CDK1, CDK2 (PMID 21512803)
- PGR (PMID 15965230)

Okadaic Acid results in increased expression of mRNA:
- AACS, AAK1, AAMDC, ABCA4, ABCB9, ABCC1, ABCC5, ABCD1, ABCF2, ABCG1, ABCG4, ABHD11, ABHD12, ABHD17B, ABHD3, ABHD5, ABL2, ABTB2, ABTB3, ACAN, ACAP2, ACBD7, ACER2, ACER3, ACHE, ACLY, ACOT7, ACRP1, ACSBG1, ACSL3, ACTBL2, ACTL10, ACTL8, ACTN1, ACVRL1, ADA, ADAM12, ADAM19, ADAM28, ADAMTS1, ADAMTS12, ADAMTS17, ADAMTS5, ADAMTS8, ADAMTS9, ADAP1, ADCY7, ADCYAP1, ADD2, ADGRA2, ADGRE1, ADGRE2, ADGRE5, ADGRF4, ADGRG1, ADGRG2, ADGRG3, ADGRV1, ADISSP, ADM, ADM2, ADORA2A, ADORA2B, ADPRHL1, ADRA1D, ADRA2C, ADRB1, ADRM1, ADSS2, AEN, AFAP1, AFAP1L1, AFF4, AFP, AGO2, AGPAT4, AGPAT5, AGR2, AGR3, AGTR1, AHSA1, AIFM2, AK1, AK5, AKAP12, AKAP5, AKIRIN1, AKR1B1, AKR1B15, AKR1C7P, AKTIP, ALAS1, ALDH1A2, ALDH1A3, ALDOC, ALKBH5, ALMS1, ALMS1-IT1, ALOX12B, ALOXE3, ALPG, ALPK3, ALYREF, AMD1, AMIGO3, AMN1, AMOTL1, AMPD3, ANGPT4, ANGPTL2, ANGPTL4, ANGPTL6, ANK2, ANKHD1-DT, ANKIB1, ANKRD13A, ANKRD20A1, ANKRD22, ANKRD50, ANKRD52, ANLN, ANO10, ANO4, ANOS1, ANP32E, ANXA1, ANXA2, ANXA5, AOC3, AP1S2, AP1S3, AP4B1, APC2, APCDD1, APCDD1L, APCDD1L-DT, APLN, APLP1, APOBEC3B, APOBEC3F, APOBEC3G, APOL1, APOL2, APOL3, AQP1, AREG, ARF4, ARG2, ARHGAP11A, ARHGAP20 (PMID 38832940)
- ARHGAP23, ARHGAP26, ARHGAP29, ARHGAP30, ARHGAP39, ARHGAP45, ARHGAP9, ARHGDIA, ARHGDIB, ARHGEF2, ARHGEF39, ARHGEF4, ARHGEF5, ARID3A, ARID3B, ARID3C, ARID5A, ARK2N, ARL14, ARL14EPL, ARL4C, ARL4D, ARL6IP1, ARMH4, ARPC2, ARPC5L, ARRDC1, ARSI, ARSJ, ARVCF, ASAP2, ASB5, ASB6, ASDURF, ASF1A, ASF1B, ASNS, ASPH, ASPM, ASRGL1, ATAD2, ATAD3A, ATAD3B, ATAD3C, ATAD5, ATF3, ATF7IP2, ATG9B, ATP10D, ATP12A, ATP1A3, ATP1B2, ATP1B3, ATP2A2, ATP2B1, ATP2B4, ATP5MF-PTCD1, ATP6V0C, ATP6V0D2, ATP6V0E2-AS1, ATP6V1D, ATP6V1G2-DDX39B, ATXN7L2, AUNIP, AURKA, AURKB, AVPI1, AZIN2, AZU1, B3GALNT1, B3GALT1, B3GAT2, B3GNT2, B3GNT4, B3GNT5, B3GNT6, B4GALNT1, B4GALNT3, B4GALNT4, B4GALT4, BACH2, BAIAP2, BAIAP2L1, BAIAP3, BAMBI, BARD1, BATF, BATF3, BAZ1A, BAZ2B, BCAR1, BCAS1, BCAS4, BCAT1, BCL10, BCL11B, BCL2A1, BCL2L12, BCL2L15, BCO1, BCORL1, BCYRN1, BDKRB1, BDKRB2, BDP1, BEND3, BEST1, BEST3, BEX5, BHLHA15, BHLHE40, BHLHE40-AS1, BICDL1, BIK, BIRC3, BLACAT1, BLM, BLOC1S3, BLZF1, BMAL2, BMP2, BMP8B, BMPER, BNIP3P4, BNIP5, BOLA2B, BOLA3-DT, BOP1, BORA, BORCS5, BORCS6, BRCA1, BRCA2, BRI3BP, BRINP1, BRME1, BRMS1, BSND, BSPRY, BTBD10, BTBD19, BTBD3, BTG2-DT, BTG3, BUB1, BUB1B, BUD23, BUD31, BYSL, BZW1 (PMID 38832940)
